EC 2.4.1.269: mannosylglycerate synthase

Reaction catalysed:
- (R)-glycerate + GDP-alpha-D-mannose = (2R)-2-O-(alpha-D-mannosyl)-glycerate + GDP + H(+)
Comments:
- Rhodothermus marinus can also form mannosylglycerate via a two-step pathway catalyzed by EC 2.4.1.217 and EC 3.1.3.70.
- Depending on experimental conditions mannosylglycerate synthase is more or less specific for the GDP-mannose and D-glycerate.
Class: Transferases (EC 2.-.-.-) > Glycosyltransferases (EC 2.4.-.-) > Hexosyltransferases (EC 2.4.1.-)
Rhea reactions: (R)-glycerate + GDP-alpha-D-mannose = (2R)-2-O-(alpha-D-mannosyl)-glycerate + GDP + H(+) (RHEA:30639)
Cofactors recorded on its proteins: Mg(2+) (1), Ca(2+) (1), Mn(2+) (1), Ni(2+) (1), Co(2+) (1)

Swiss-Prot proteins (2 in 2 organisms):
- Rhodothermus marinus (Rhodothermus obamensis): mgs (Q9RFR0)
- Selaginella moellendorffii (Gemmiferous spikemoss) (Kungiselaginella moellendorffii): MGS (D8S5L4)
